Ortholog: biotin synthase
KEGG ortholog K01012
Symbol: bioB
EC: 2.8.1.6

## Reactions catalysed
Dethiobiotin + Sulfur donor + 2 S-Adenosyl-L-methionine + 2 e- + 2 H+ <=> Biotin + 2 L-Methionine + 2 5'-Deoxyadenosine (R01078)

## Pathways
Biotin metabolism (map00780)
Metabolic pathways (map01100)
Biosynthesis of cofactors (map01240)

## Modules
Biotin biosynthesis, pimeloyl-ACP/CoA => biotin (M00123)
Biotin biosynthesis, BioI pathway, long-chain-acyl-ACP => pimeloyl-ACP => biotin (M00573)
Biotin biosynthesis, BioW pathway, pimelate => pimeloyl-CoA => biotin (M00577)
Biotin biosynthesis, BioU pathway, pimeloyl-ACP/CoA => biotin (M00950)

## Functional classification
Enzymes > 2. Transferases > 2.8  Transferring sulfur-containing groups > 2.8.1  Sulfurtransferases > 2.8.1.6  biotin synthase

## Genes in model organisms
Saccharomyces cerevisiae (budding yeast): BIO2
Arabidopsis thaliana (thale cress): BIO2
Escherichia coli K-12 MG1655: bioB
Bacillus subtilis subsp. subtilis 168: bioB
Schizosaccharomyces pombe (fission yeast): bio2
Oryza sativa japonica (Japanese rice): 4346185
Mycobacterium tuberculosis H37Rv: bioB
Pseudomonas aeruginosa PAO1: bioB
Synechocystis sp. PCC 6803: bioB

## Cross-references
COG: COG0502
GO: 0004076

## References
Zhang S et al. The gene for biotin synthase from Saccharomyces cerevisiae: cloning, sequencing, and complementation of Escherichia coli strains lacking biotin synthase. Arch Biochem Biophys 309:29-35 (1994) PMID:8117110
Sanyal I et al. Biotin synthase: purification, characterization as a [2Fe-2S]cluster protein, and in vitro activity of the Escherichia coli bioB gene product. Biochemistry 33:3625-31 (1994) PMID:8142361
